Caption: The Egr-C/EBPβ axis is regulated by Arf and oncogenic Ras. In normal cells, growth factors induce immediate early genes, including Egr genes. Egr proteins in turn activate Cebpb and other transcriptional targets. Depending on the cellular context, the outcome could be proliferation or differentiation (e.g., adipogenesis []). In cells expressing oncogenic Ras, the phenotype depends on the presence of p14/p19Arf. When Arf is present, Egr expression is downregulated by Ras. However, Egr protein activity increases, thus activating Cebpb and other genes (e.g., PTEN and p53) whose products inhibit transformation and/or induce OIS. In addition, through a negative feedback loop, C/EBPβ can downregulate Arf. In Arf null cells, Egr and Cebpb mRNA levels are decreased further by RasV12, and the Egr proteins display reduced DNA binding. This effect is presumably due to the loss of specific posttranslational modifications on Egr proteins. Posttranslational activation of C/EBPβ by RasV12 is also predicted to be suppressed in Arf-deficient cells (). Decreased expression and/or activity of the Egr-C/EBPβ network thus facilitates senescence bypass and malignant transformation.
Paper: An Arf-Egr-C/EBPβ Pathway Linked to Ras-Induced Senescence and Cancer. Jacqueline Salotti, et al. Mol Cell Biol. 2015 Mar;35(5):866-883. PMC4323493, F11
Pathway figure: Egr-C/EBPB axis is regulated by Arf and oncogenic Ras
